# Cytochrome b (gene cytb, UniProt Q6E7Q0, BMDBP01497)

Organism: Bos taurus
Type: enzyme
General function: Energy production and conversion

## Associated metabolites
Heme